# rhamnogalacturonan degradation locus of Bacteroides thetaiotaomicron (PUL0530)

Experimentally studied polysaccharide utilization locus (dbCAN-PUL).
Substrate: rhamnogalacturonan
Direction: degradation
Organism: Bacteroides thetaiotaomicron
Genome: AE015928.1 , 1194776-1298373
Loci: BT0977-BT1030
Evidence: microarray, qPCR
PMID: 22205877
CAZyme families: PL1|CE8|PL1_2,GH2,GH139,GH106,GH2,GH2,GH137|GH2|CBM57,GH138,GH78,GH141,GH127,GH95,GH105,GH140,GH78|GH33|CBM67,GH28,GH78|CBM67,GH143|GH142,GH43_18|GH43,PL1|CE8|PL1_2
Paper: Recognition and degradation of plant cell wall polysaccharides by two human gut symbionts. 22205877, PLoS Biol. 2011 Dec;9(12):e1001221. doi: 10.1371/journal.pbio.1001221. Epub 2011 Dec 20.

Symbiotic bacteria inhabiting the human gut have evolved under intense pressure to utilize complex carbohydrates, primarily plant cell wall glycans in our diets. These polysaccharides are not digested by human enzymes, but are processed to absorbable short chain fatty acids by gut bacteria. The Bacteroidetes, one of two dominant bacterial phyla in the adult gut, possess broad glycan-degrading abilities. These species use a series of membrane protein complexes, termed Sus-like systems, for catabolism of many complex carbohydrates. However, the role of these systems in degrading the chemically diverse repertoire of plant cell wall glycans remains unknown. Here we show that two closely related human gut Bacteroides, B. thetaiotaomicron and B. ovatus, are capable of utilizing nearly all of the major plant and host glycans, including rhamnogalacturonan II, a highly complex polymer thought to be recalcitrant to microbial degradation. Transcriptional profiling and gene inactivation experiments revealed the identity and specificity of the polysaccharide utilization loci (PULs) that encode individual Sus-like systems that target various plant polysaccharides. Comparative genomic analysis indicated that B. ovatus possesses several unique PULs that enable degradation of hemicellulosic polysaccharides, a phenotype absent from B. thetaiotaomicron. In contrast, the B. thetaiotaomicron genome has been shaped by increased numbers of PULs involved in metabolism of host mucin O-glycans, a phenotype that is undetectable in B. ovatus. Binding studies of the purified sensor domains of PUL-associated hybrid two-component systems in conjunction with transcriptional analyses demonstrate that complex oligosaccharides provide the regulatory cues that induce PUL activation and that each PUL is highly specific for a defined cell wall polymer. These results provide a view of how these species have diverged into different carbohydrate niches by evolving genes that target unique suites of available polysaccharides, a theme that likely applies to disparate bacteria from the gut and other habitats.

Genes in order:

BT_0977, 1-252 (-)
BT_0978, 335-826 (-): signal transduction protein, Sigma70_r2,Sigma70_r4_2
BT_0979, 1063-4158 (-)
BT_0980, 4226-5908 (-): CAZyme, PL1 + CE8 + PL1_2
BT_0981, 5972-10390 (-): transcription factor, HTH_AraC,DBD-SUPERFAMILY + 0035607
BT_0982, 10648-10899 (-)
BT_0983, 11129-13777 (-): CAZyme, GH2
BT_0984, 13806-16217 (-): CAZyme, GH139
BT_0985, 16227-17660 (-)
BT_0986, 17663-20980 (-): CAZyme, GH106
BT_0987, 21104-22618 (-)
BT_0988, 22782-25433 (-): transporter, TC 3.A.3.4.1
BT_0989, 25554-26921 (-): signal transduction protein, HisKA,HATPase_c
BT_0990, 26918-27604 (-): transcription factor, Trans_reg_C
BT_0991, 27667-28143 (+)
BT_0992, 28165-31017 (-): CAZyme, GH2
BT_0993, 31069-34347 (-): CAZyme, GH2
BT_0994, 34703-36202 (+): signal transduction protein, HisKA,HATPase_c
BT_0995, 36199-37044 (-): transcription factor, HTH_AraC,DBD-SUPERFAMILY + 0035607
BT_0996, 37258-41514 (-): CAZyme, GH137 + GH2 + CBM57
BT_0997, 41627-44248 (-): CAZyme, GH138
BT_0998, 44546-46978 (+): transporter, TC 2.A.21.9.2
BT_0999, 47018-47563 (+)
BT_1000, 48046-50454 (-)
BT_1001, 50660-52849 (-): CAZyme, GH78
BT_1002, 52870-54729 (-): CAZyme, GH141
BT_1003, 54749-56845 (-): CAZyme, GH127
BT_1004, 56981-57754 (-)
BT_1005, 58168-58425 (+)
BT_1006, 58452-59180 (-): signal transduction protein, Nitroreductase
BT_1007, 59414-60205 (-)
BT_1008, 60272-61060 (-)
BT_1009, 61066-62004 (-)
BT_1010, 62287-64761 (+): CAZyme, GH95
BT_1011, 64775-65977 (+): CAZyme, GH105
BT_1012, 66014-67465 (+): CAZyme, GH140
BT_1013, 67458-71330 (+): CAZyme, GH78 + GH33 + CBM67
BT_1014, 71409-72929 (-)
BT_1015, 73481-74368 (+)
BT_1016, 74356-75138 (-)
BT_1017, 75309-77270 (-)
BT_1018, 77308-78645 (-): CAZyme, GH28
BT_1019, 78682-81453 (-): CAZyme, GH78 + CBM67
BT_1020, 81576-84905 (-): CAZyme, GH143 + GH142
BT_1021, 84957-85808 (-): CAZyme, GH43_18 + GH43
BT_1022, 86130-86798 (-)
BT_1023, 86872-88611 (-): CAZyme, PL1 + CE8 + PL1_2
BT_1024, 88838-91135 (-)
BT_1025, 91122-94430 (-): transporter, TC 1.B.14.6.1
BT_1026, 94463-95908 (-)
BT_1027, 96001-96186 (-)
BT_1028, 96557-98731 (-)
BT_1029, 98785-102093 (-): transporter, TC 1.B.14.6.2
BT_1030, 102123-103598 (-)